MNXR205188: reaction in the MetaNetX namespace

Reaction: CMP + N-acetylneuraminosyl-D-galactosyl-N-acetyl-D-galactosaminyl-(N-acetylneuraminosyl)-D-galactosyl-D-glucosylceramide dianion = CMP-N-acetyl-beta-neuraminate + ganglioside GM1
Not balanced or not checked.
Compounds:
- CMP (MNXM1103302; chebi:60377), C9H12N3O8P, charge -2, SMILES NC1=NC(=O)N([C@@H]2O[C@H](COP(=O)([O-])[O-])[C@@H](O)[C@H]2O)C=C1
- N-acetylneuraminosyl-D-galactosyl-N-acetyl-D-galactosaminyl-(N-acetylneuraminosyl)-D-galactosyl-D-glucosylceramide dianion (MNXM1563985; vmhM:gd1a_hs), C67H111N4O39*, charge -2, SMILES [*]C(=O)N[C@@H](CO[C@@H]1O[C@H](CO)[C@@H](O[C@@H]2O[C@H](CO)[C@H](O[C@@H]3O[C@H](CO)[C@H](O)[C@H](O[C@@H]4O[C@H](CO)[C@H](O)[C@H](O[C@]5(C(=O)[O-])C[C@H](O)[C@@H](NC(C)=O)C([C@H](O)[C@H](O)CO)O5)[C@H]4O)[C@H]3NC(C)=O)[C@H](O[C@]3(C(=O)[O-])C[C@H](O)[C@@H](NC(C)=O)C([C@H](O)[C@H](O)CO)O3)[C@H]2O)[C@H](O)[C@H]1O)[C@H](O)/C=C/CCCCCCCCCCCCC
- CMP-N-acetyl-beta-neuraminate (MNXM1103953; chebi:57812), C20H29N4O16P, charge -2, SMILES CC(=O)N[C@H]1[C@H]([C@H](O)[C@H](O)CO)O[C@](OP(=O)([O-])OC[C@H]2O[C@@H](N3C=CC(N)=NC3=O)[C@H](O)[C@@H]2O)(C(=O)[O-])C[C@@H]1O
- ganglioside GM1 (MNXM1563993; vmhM:gm1_hs), C56H95N3O31*, charge -1, SMILES [*]C(=O)N[C@@H](CO[C@@H]1O[C@H](CO)[C@@H](O[C@@H]2O[C@H](CO)[C@H](O[C@@H]3O[C@H](CO)[C@H](O)[C@H](O[C@@H]4O[C@H](CO)[C@H](O)[C@H](O)[C@H]4O)[C@H]3NC(C)=O)[C@H](O[C@]3(C(=O)[O-])C[C@H](O)[C@@H](NC(C)=O)[C@H]([C@H](O)[C@H](O)CO)O3)[C@H]2O)[C@H](O)[C@H]1O)[C@H](O)/C=C/CCCCCCCCCCCCC

The same reaction in each source database:
- VMH HMR_0837: CMP-N-acetyl-beta-neuraminate(2-) + ganglioside GM1 => h + CMP + N-acetylneuraminosyl-D-galactosyl-N-acetyl-D-galactosaminyl-(N-acetylneuraminosyl)-D-galactosyl-D-glucosylceramide dianion
- VMH ST3GAL22g: ganglioside GM1 + CMP-N-acetyl-beta-neuraminate(2-) => h + CMP + N-acetylneuraminosyl-D-galactosyl-N-acetyl-D-galactosaminyl-(N-acetylneuraminosyl)-D-galactosyl-D-glucosylceramide dianion
